Thyroxine (T4) in serum, Decreased leads to Hippocampal anatomy, Altered
Key event relationship 1388, AOP-Wiki
Upstream event: Thyroxine (T4) in serum, Decreased
Downstream event: Hippocampal anatomy, Altered

Taxa (evidence): rat (high), mouse (high)
Life stages: During brain development (high)
Sex: Male (high), Female (high)

Part of:
- Inhibition of Thyroperoxidase and Subsequent Adverse Neurodevelopmental Outcomes in Mammals (AOP 42)

Description:
The vast majority of brain thyroxine (T4) is from the serum. Once taken up from the serum, T4 is converted to triiodothyronine (T3) which binds to the nuclear receptors (TRα and TRβ) to control thyroid-mediated gene expression (Oppenheimer, 1983). It is well established that TH regulates genes critical for brain development (Bernal, 2007; Anderson et al., 2003). As such, the structural development of the hippocampus is modulated by TR-mediated gene transcription, and alterations in serum TH can adversely impact hippocampal neuroanatomy.

Weight of evidence:
The weight of evidence for this indirect relationship is strong. There is a vast amount of literature that supports this KER in multiple species.

Biological plausibility:
The biological plausibility of this KER is rated as strong. The relationship is consistent with the known biology of the regulation of serum TH concentrations, brain TH concentrations, and the known action of TH to modulate genes critical for developmental processes that control structural development of the brain in general, including the hippocampus.

Empirical evidence:
The empirical support for this KER is strong. In humans, untreated congenital hypothyroidism and severe iodine deficiency are accompanied by reductions in circulating levels of TH, and result in severe structural alterations in brain size, including hippocampus (Wheeler et al., 2011). The tie to serum TH has been amply demonstrated in clinical therapy of hypothyroidism during pregnancy and in congenitaly hypothyroid children born to euthroid mothers. In addition, there is a vast amount of data from animal studies that support this relationship. Gross structural changes in the hippocampus following severe TH insufficiency are widely reported (Hasegawa et al., 2010; Powell et al.,2010; Madiera et al., 1991; 1992; Rami et al. 1986a 1986b; Madeira and Paula-Barbosa 1993; Rabie et al., 1980; Berbel et al., 1996). Other studies reveal more subtle changes in hippocampal structure such as reductions in a specific subregions of the hippocampus or of a cell type (eg. parvalbumin expressing inhibitory neurons) or synaptic component (ie synapsin, postsynaptic density proteins) or misplacement of cells within the hippocampal cell layers (Berbel et al., 1997; 2010; Gilbert et al., 2007; Auso et al., 2003; Gilbert et al., 2016; Cattani et al., 2013). These observations at the histological level are correlated with reductions in serum T4. The most profound structural impairments are typically seen with severe reductions in both hormones.
Additional evidence for a relationship between serum TH and hippocampal anatomy comes from the study of adult neurogenesis. The propensity of the hippocampus to generate new neurons throughout the lifetime of the organism occurs in only two brain regions, the olfactory bulb and the hippocampus. Severe reductions in circulating levels of TH in adulthood reduces both neuroprogenitor cell proliferation and survival of newly generated neurons in the neurogenic niche of the hippocampal dentate gyrus (Ambrogini et al., 2005, Montero-Pedrazuela et al., 2006, Kapoor et al., 2015). These same effects on neurogenesis also occur during development. However, the impact of developmental TH disruption on neurogenesis in adult offspring shows that the developing brain is more sensitive to these persistent effects. For example, a reduction in the capacity for neurogenesis was recently demonstrated in adult euthyroid offspring of developmentally TH compromised dams (Gilbert et al., 2016). These data indicate a permanent deficit in the capacity for neurogenesis, a process that controls dentate gyrus volume and cell number, following moderate reductions in serum TH in the fetus/neonate.
Finally, from in vitro studies, T3 stimulation accelerates the formation of GABAergic boutons and alters the distribution of GABAergic axons among growing neurons in culture. This growth is dependent on both activity within the network and the presence of T3. It can be blocked by the T3 nuclear receptor antagonist, 1-850, or pharmacological block of synaptic activity (Westerholz et al., 2010; 2013). T3 is believed to have this effect by it action on synaptic pruning. This example reveals the dynamic interplay between synaptic activity and neuroanatomy in the developing nervous system (Kozorovitskiy 2012).
Temporal Evidence: The temporal nature of this KER is developmental (Seed et al., 2005). It is a well-recognized fact that there are critical developmental windows for disruption of the serum THs that result in altered hippocampal anatomy. Reductions in serum TH in the neonate produced alterations in hippocampal parvalbumin-expressing neurons while the same treatment in adulthood is without effect (Gilbert et al., 2007). In a rodent model of prenatal TH deficiency, decreased length and number of radial glial cells which are critical for neuronal migration was reversed by hormone replacement treatment to the dam (Pathak et al., 2011). Reversibility of cortical layering defects with thyroxine treatment have also been reported in models of maternal hypothyroidism (Pathak et al., 2011; Berbel et al., 2010; Mohan et al., 2012). In in vitro studies, temporal specificity of the influence of T3 on GABAergic synapses and synaptic pruning has also been demonstrated (Westerholz et al., 2013). In addition, clinical therapy of hypothyroidism during pregnancy, and in congenitally hypothyroid children born to euthroid mothers ameliorates most of the adverse impacts on the developing human brain.
Dose-Response Evidence: There are limited data available to inform the dose-dependent nature of the correlation between serum THs and changes in hippocampal anatomy. Gilbert et al (2007) demonstrated dose-dependent declines in the expression of protein marker inhibitory neurons in both hippocampus and neocortex with graded exposures to PTU and resultant serum T4. Shiraki et al. (2014; 2016) report dose-dependent alterations in the expression patterns of several neuronal and glial protein markers in the hippocampus after developmental exposure to different doses of PTU or MMI. Gilbert et al. (2016) report dose-dependent reductions in linear morphometry and volume of hippocampal subfields following developmental exposure to the PTU.

Uncertainties and inconsistencies:
This has been repeatedly demonstrated. However, with some studies noted above, most investigations have been conducted in the neonate after severe hormone reductions induced by PTU, MMI or thyroidectomy. These severe changes alter a wide variety of general growth and developmental processes. In one of the few dose-response studies assessing hippocampal anatomy, alterations in simple guidenline metrics of linear morphometry and volume of hippocampal subfields following developmental exposure to the PTU were largely restricted to the high dose group, despite alterations in downstream KEs of hippocampal physiology and cognitive function. This may result from inadequacy of the assessment tools or the timing of the observations. Similarly, in chemically induced serum hormone reductions of comparable magnitude as those induced by PTU or MMI, observations of hippocampal morphology are not always seen (PTU vs ETU or mancozeb, European Commission, 2017). Consideration of the sensitivity of neuroanatomical and neurobehavioral method used, as well as chemical kinetics that drive the reduction of maternal, fetal, or neonatal TH reduction, may be key to understanding these discrepancies. More data is needed that link more limited decrements in serum TH to specific hippocampal anatomical changes. The role of direct fetal TPO inhibition contribution to fetal TH and subsequent changes to hippocampal structure and subsequent downstream KEs in humans is a knowledge gap.

Response-response relationship:
Most investigations for hippocampal anatomy have been conducted in the neonate after severe hormone reductions. There is currently insufficient data for quantitative analysis of serum T4 and hippocampal neuroanatomy.

Taxonomic applicability:
Most of the available data has come from rodent models. Human clinincal studies have documented changes in hippocampal volume in children with congenital hypothyroidism (Wheeler et al., 2011).

References:
Ambrogini P, Cuppini R, Ferri P, Mancini C, Ciaroni S, Voci A, Gerdoni E, Gallo G (2005) Thyroid hormones affect neurogenesis in the dentate gyrus of adult rat. Neuroendocrinology 81:244-253.
Anderson GW, Schoonover CM, Jones SA (2003) Control of thyroid hormone action in the developing rat brain. Thyroid 13:1039-56.
Auso E, Lavado-Autric R, Cuevas E, Del Rey FE, Morreale De Escobar G, Berbel P (2004) A moderate and transient deficiency of maternal thyroid function at the beginning of fetal neocorticogenesis alters neuronal migration. Endocrinology 145:4037-4047.
Berbel P, Marco P, Cerezo JR, DeFelipe J (1996) Distribution of parvalbumin immunoreactivity in the neocortex of hypothyroid adult rats. Neurosci Lett 204:65-68.
Berbel P, Navarro D, Ausó E, Varea E, Rodríguez AE, Ballesta JJ, Salinas M, Flores E, Faura CC, de Escobar GM. Role of late maternal thyroid hormones in cerebral cortex development: an experimental model for human prematurity. Cereb Cortex. 2010 Jun;20(6):1462-75.
Bernal J. 2007. Thyroid hormone receptors in brain development and function. Nature clinical practice Endocrinology & metabolism. 3:249-259.
Cattani D, Goulart PB, Cavalli VL, Winkelmann-Duarte E, Dos Santos AQ,
Pierozan P, de Souza DF, Woehl VM, Fernandes MC, Silva FR, Gonçalves CA, Pessoa-Pureur R, Zamoner A. Congenital hypothyroidism alters the oxidative status, enzyme activities and morphological parameters in the hippocampus of developing rats. Mol Cell Endocrinol. 2013 Aug 15;375(1-2):14-26.
Gilbert ME, Goodman JH, Gomez J, Johnstone AF, Ramos RL. Adult hippocampal neurogenesis is impaired by transient and moderate developmental thyroid hormone disruption. Neurotoxicology. 2016. 59:9-21.
Gilbert ME, Sui L, Walker MJ, Anderson W, Thomas S, Smoller SN, Schon JP, Phani S, Goodman JH (2007) Thyroid hormone insufficiency during brain development reduces parvalbumin immunoreactivity and inhibitory function in the hippocampus. Endocrinology 148:92-102.
Hasegawa M, Kida I, Wada H (2010) A volumetric analysis of the brain and hippocampus of rats rendered perinatal hypothyroid. Neurosci Lett 479:240-244.
Kapoor R, Fanibunda SE, Desouza LA, Guha SK, Vaidya VA (2015) Perspectives on thyroid hormone action in adult neurogenesis. J Neurochem 133:599-616.
Kozorovitskiy Y, Saunders A, Johnson CA, Lowell BB, Sabatini BL. Recurrent network activity drives striatal synaptogenesis. Nature. 2012 May 13;485(7400):646-50.
Madeira MD, Cadete-Leite A, Andrade JP, Paula-Barbosa MM (1991) Effects of hypothyroidism upon the granular layer of the dentate gyrus in male and female adult rats: a morphometric study. J Comp Neurol 314:171-186.
Madeira MD, Paula-Barbosa MM (1993) Reorganization of mossy fiber synapses in male and female hypothyroid rats: a stereological study. J Comp Neurol 337:334-352.
Madeira MD, Sousa N, Lima-Andrade MT, Calheiros F, Cadete-Leite A, Paula-Barbosa MM (1992) Selective vulnerability of the hippocampal pyramidal neurons to hypothyroidism in male and female rats. J Comp Neurol 322:501-518.
Mohan V, Sinha RA, Pathak A, Rastogi L, Kumar P, Pal A, Godbole MM (2012) Maternal thyroid hormone deficiency affects the fetal neocorticogenesis by reducing the proliferating pool, rate of neurogenesis and indirect neurogenesis. Exp Neurol 237:477-488.
Montero-Pedrazuela A, Venero C, Lavado-Autric R, Fernandez-Lamo I, Garcia-Verdugo JM, Bernal J, Guadano-Ferraz A (2006) Modulation of adult hippocampal neurogenesis by thyroid hormones: implications in depressive-like behavior. Mol Psychiatry 11:361-371.
Oppenheimer J. The nuclear-receptor-triiodothyronine complex: Relationship to thyroid hormone distribution, metabolism, and biological action, In: Samuels HH, eds: Molecular Basis of Thyroid Hormone Action. Academic Press: New York. 1983: 1-34.
Pathak A, Sinha RA, Mohan V, Mitra K, Godbole MM (2011) Maternal thyroid hormone before the onset of fetal thyroid function regulates reelin and downstream signaling cascade affecting neocortical neuronal migration. Cereb Cortex 21:11-21.
Powell MH, Nguyen HV, Gilbert M, Parekh M, Colon-Perez LM, Mareci TH, Montie E (2012) Magnetic resonance imaging and volumetric analysis: novel tools to study the effects of thyroid hormone disruption on white matter development. Neurotoxicology 33:1322-1329.
Rabie A, Clavel MC, Legrand J (1980) Analysis of the mechanisms underlying increased histogenetic cell death in developing cerebellum of the hypothyroid rat: determination of the time required for granule cell death. Brain Res 190:409-414.
Rami A, Patel AJ, Rabie A (1986a) Thyroid hormone and development of the rat hippocampus: morphological alterations in granule and pyramidal cells. Neuroscience 19:1217-1226.
Rami A, Rabie A, Patel AJ (1986b) Thyroid hormone and development of the rat hippocampus: cell acquisition in the dentate gyrus. Neuroscience 19:1207-1216.
Seed J, Carney EW, Corley RA, Crofton KM, DeSesso JM, Foster PM, Kavlock R, Kimmel G, Klaunig J, Meek ME, Preston RJ, Slikker W Jr, Tabacova S, Williams GM, Wiltse J, Zoeller RT, Fenner-Crisp P, Patton DE. Overview: Using mode of action and life stage information to evaluate the human relevance of animal toxicity data. Crit Rev Toxicol. 2005 35:664-72.
Shiraki A, Saito F, Akane H, Takeyoshi M, Imatanaka N, Itahashi M, Yoshida T, Shibutani M (2014) Expression alterations of genes on both neuronal and glial development in rats after developmental exposure to 6-propyl-2-thiouracil. Toxicol Lett 228:225-234.
Shiraki A, Saito F, Akane H, Akahori Y, Imatanaka N, Itahashi M, Yoshida T, Shibutani M. Gene expression profiling of the hippocampal dentate gyrus in an adult toxicity study captures a variety of neurodevelopmental dysfunctions in rat models of hypothyroidism. J Appl Toxicol. 2016 Jan;36(1):24-34.
Westerholz S, de Lima AD, Voigt T. Thyroid hormone-dependent development of early cortical networks: temporal specificity and the contribution of trkB and mTOR pathways. Front Cell Neurosci. 2013. 7:121.
Westerholz S, de Lima AD, Voigt T. Regulation of early spontaneous network activity and GABAergic neurons development by thyroid hormone. Neuroscience. 2010 Jun 30;168(2):573-89.
Wheeler SM, Willoughby KA, McAndrews MP, Rovet JF. Hippocampal size and memory functioning in children and adolescents with congenital hypothyroidism. J Clin Endocrinol Metab. 2011. 96(9):E1427-34